Activation, Tissue resident cells (Kuppfer cells)
Key event 1576, AOP-Wiki

Level of organisation: Cellular
Upstream events: Increase, Cell injury/death
Downstream events: Increase, proinflammatory mediators (TNFalpha)

Part of:
- IKK complex inhibition leading to liver injury (AOP 278, as key event)